PDX1: pathway-derived functional interactions
Reactome functional interaction network. Organism: Homo sapiens.

PDX1 is functionally linked, without direction, to [same reaction] MAFA, NEUROD1, NKX2-2, PAX6, RFX6.